KLRB1: pathway-derived functional interactions
Reactome functional interaction network. Organism: Homo sapiens.

- KLRB1 is functionally linked, without direction, to [same complex, shared input] CLEC2D.